Data on one enzyme class from the literature (BRENDA) (part 23 of 36)
Reaction: 2 superoxide + 2 H+ = O2 + H2O2

Molecular weight:
- primary structure of human erythrocyte enzyme; Homo sapiens [Jabusch 1980]
- two distinct bands exhibiting SOD activity appear on native PAGE: one band, with higher mobility, appears when the cells are grown without CuSO4, and the other band appears when the cells are grown with 10 mM CuSO4. Cells grown with 3 mM CuSO4 produce both SOD isoforms; Schwanniomyces vanrijiae var. vanrijiae [Zeinali 2015]
- 100000 Da; Nocardia asteroides [Beyer 1991]
- 100000 Da (Mn-SOD); Chersonesometrus fulvipes [Ramanaiah 1992]
- 100000 Da (analytical ultracentrifugation); uncultured bacterium [He 2007]
- 100000 Da (gel filtration); Nocardia asteroides, Chersonesometrus fulvipes [Beaman 1983, Ramanaiah 1992]
- 105000 Da (gel filtration); Methanothermobacter thermautotrophicus [Takao 1991]
- 106000 Da (x * 106000, or x * 97000, SDS-PAGE, differently glycosylated protein forms); Pisum sativum [Gucciardo 2007]
- 108000 Da (peroxisomal Mn-SOD, gel filtration); Citrullus lanatus [Rodriguez-Serrano 2007]
- 112000 Da (mitochondrial Mn-SOD, gel filtration); Citrullus lanatus [Rodriguez-Serrano 2007]
- 116000 Da (PAGE); uncultured bacterium [He 2007]
- 123000 Da (Cu,Zn-SOD, gel filtration); Aspergillus flavus [Holdom 1996]
- 130000 Da (PAGE, isoform with pI 4.55); Mytilus edulis [Manduzio 2003]
- 130000 Da (isozyme 3, native PAGE); Mytilus edulis [Zeinali 2015]
- 130700 Da (recombinant His-tagged enzyme, gel filtration); Geobacillus sp., Geobacillus sp. EPT3 [Zhu 2013, Zhu 2014]
- 14000 Da (4 * 14000, SDS-PAGE); Ignicoccus hospitalis [Pinto 2015]
- 14500 Da (2 * 14500, SOD-1, SDS-PAGE); Zea mays [Baum 1983]
- 15000 Da (2 * 15000, SDS-PAGE); Curcuma longa [Kochhar 2008]
- 15000 Da (x * 30000-31000, isozyme 1, SDS-PAGE, x * 15000, isozyme 2, SDS-PAGE); Gallus gallus [Wawrzykowski 2011]
- 15100 Da (2 * 15100, isoenzyme II, SDS-PAGE); Solanum lycopersicum [Kwiatowski 1986]
- 15132 Da (x * 15132, sequence calculation); Deschampsia antarctica [Sanchez-Venegas 2009]
- 15500 Da (x * 15500, calculated, x * 16000, SDS-PAGE); Clonorchis sinensis [Li 2005b]
- 155000 Da (PAGE, isoform with pI 4.6); Mytilus edulis [Manduzio 2003]
- 155000 Da (isozyme 2, native PAGE); Mytilus edulis [Zeinali 2015]
- 15700 Da (x * 15700, about, cytoplasmic CuZn-SOD, sequence calculation); Haliotis diversicolor supertexta [Zhang 2008]
- 15704 Da (x * 17000, SDS-PAGE, x * 15704, MALDI-TOF); Cordyceps militaris [Wang 2005b]
- 15800 Da (2 * 42000, recombinant GST-tagged SeCuZnSOD, SDS-PAGE, 2 * 15800, untagged enzyme, SDS-PAGE); Spirometra erinaceieuropaei [Li 2010b]
- 15800 Da (x * 15800, MALDI-TOF-MS); Homo sapiens [Ahl 2004]
- 15821 Da (2 * 15821, Cu,Zn-SOD, sequence calculation); Aspergillus niger [Dolashki 2008]
- 15832 Da (x * 15832, sequence calculation); Hyphantria cunea [Yamamoto 2007]
- 15841 Da (x * 15841, sequence calculation); Bombyx mori [Yamamoto 2007]
- 15882 Da (x * 15882, Cu/Zn-SOD sequence calculation); Kluyveromyces marxianus [Raimondi 2008]
- 15900 Da (2 * 15900, SOD-4, SDS-PAGE); Zea mays [Baum 1981]
- 15912 Da (2 * 15912, mass spectrometry); Humicola lutea [Krumova 2008]
- 15960 Da (2 * 15960, sequence calculation, 2 * 17000, recombinant enzyme, SDS-PAGE); Withania somnifera [Madanala 2011]
- 16000 Da (2 * 16000, Cu,Zn-SOD, SDS-PAGE); Saccharomyces cerevisiae, Gallus gallus, Anas platyrhynchos domestica, Canis lupus familiaris [Weser 1972, Ozturk-Urek 2001, Liu 2002, Ikeda 1995]
- 16000 Da (2 * 16000, SDS-PAGE); Caulobacter vibrioides [De Domenico 2006]
- 16000 Da (2 * 16000, SDS-PAGE, isoenzyme B); Brassica oleracea [Walker 1991]
- 16000 Da (x * 15500, calculated, x * 16000, SDS-PAGE); Clonorchis sinensis [Li 2005b]
- 16300 Da (2 * 16300, SDS-PAGE); Bos taurus [Keele 1971]
- 16385 Da (1 * 16385, sequence calculation, 1 * 16400, about, recombinant His6-and thioredoxin-tagged enzyme, mass spectrometry and SDS-PAGE); Jatropha curcas [Chao 2013]
- 16400 Da (about, recombinant His6-and thioredoxin-tagged enzyme, mass spectrometry); Jatropha curcas [Chao 2013]
- 16400 Da (x * 16400, Cu,Zn-SOD, SDS-PAGE); Scedosporium apiospermum [Lima 2007]
- 16500 Da (2 * 16500, Cu,Zn-SOD-II, SDS-PAGE); Citrullus lanatus subsp. vulgaris [Bueno 1992]
- 16500 Da (2 * 16500, SOD-1, SDS-PAGE); Pinus sylvestris [Wingsle 1991]
- 16500 Da (recombinant His6-and thioredoxin-tagged enzyme, gel filtration); Jatropha curcas [Chao 2013]
- 165000 Da (nectarin I: Mn-SOD, native PAGE); Nicotiana sp. [Carter 2000]
- 16800 Da (2 * 16800, SDS-PAGE); Neurospora crassa, Thermoascus aurantiacus [Misra 1972, Shijin 2007]
- 17000 Da (2 * 15960, sequence calculation, 2 * 17000, recombinant enzyme, SDS-PAGE); Withania somnifera [Madanala 2011]
- 17000 Da (2 * 17000, SDS-PAGE); Rattus norvegicus [Asayama 1985]
- 17000 Da (2 * 17000, SOD-2, SDS-PAGE); Zea mays [Baum 1981]
- 17000 Da (x * 17000, SDS-PAGE, x * 15704, MALDI-TOF); Cordyceps militaris [Wang 2005b]
- 17500 Da (2 * 17500, Cu,Zn-SOD); Marchantia paleacea [Tanaka 1996]
- 175000 Da (x * 175000, Cu,Zn-SOD, SDS-PAGE); Aspergillus terreus [Holdom 1996]
- 17600 Da (x * 17600 + x * 31500, SDS-PAGE); Stemona tuberosa [Niyomploy 2013]
- 17700 Da (x * 17700, recombinant enzyme, SDS-PAGE); Thermochaetoides thermophila [Wakadkar 2010]
- 17900 Da (2 * 17900, SDS-PAGE); Cordyceps militaris [Wang 2005a]
- 18000 Da (2 * 18000, SDS-PAGE); Dirofilaria immitis [Callahan 1991]
- 18000 Da (x * 18000, Cu,Zn-SOD, SDS-PAGE); Aspergillus niger [Holdom 1996]
- 18100 Da (2 * 18100, Fe-SOD, SDS-PAGE); Arthrospira platensis [Lumsden 1976]
- 18200 Da (2 * 18200, SDS-PAGE); Solanum lycopersicum [Kumar 2004]
- 18300 Da (2 * 18300, Cu,Zn-SOD, SDS-PAGE); Saccharomyces cerevisiae [Goscin 1972]
- 18300 Da (2 * 18300, Mn-SOD, SDS-PAGE); Cereibacter sphaeroides [Lumsden 1976]
- 18400 Da (x * 18400, SDS-PAGE); Rattus norvegicus [Smyth 2007]
- 18500 Da (2 * 18500, Fe-SOD, SDS-PAGE); Leptolyngbya boryana [Misra 1975]
- 18500 Da (2 * 18500, isozyme I, SDS-PAGE); Streptococcus mutans [Vance 1972]
- 185000 Da (x * 185000, Cu,Zn-SOD, SDS-PAGE); Aspergillus flavus [Holdom 1996]
- 186000 Da (Fe-SOD, gel filtration); Megalodesulfovibrio gigas [Dos Santos 2000]
- 19000 Da (2 * 19000, SDS-PAGE); Porphyridium purpureum [Misra 1977]
- 19250 Da (x * 19250, Cu,Zn-SOD, SDS-PAGE); Aspergillus nidulans [Holdom 1996]
- 19500 Da (2 * 19500, Fe-SOD, SDS-PAGE); Pseudomonas putida [Yamakura 1976]
- 19500 Da (2 * 19500, isozyme II, SDS-PAGE); Streptococcus mutans [Vance 1972]
- 19500 Da (amino acid sequence determination, SDS-PAGE); Aspergillus fumigatus [Holdom 2000]
- 19500 Da (native Cu,Zn-SOD); Aspergillus fumigatus [Holdom 2000]
- 20000 Da (2 * 20000, Fe-SOD, SDS-PAGE); Brassica rapa subsp. oleifera [Salin 1980]
- 20000 Da (2 * 20000, SDS-PAGE); Bacteroides fragilis, Psidium guajava [Beyer 1991, Gregory 1985, Sivaprakasam 2004]
- 20000 Da (SODI, native PAGE); Trypanosoma cruzi [Mateo 2008]
- 20400 Da (2 * 20400, SOD-3, SDS-PAGE); Pinus sylvestris [Wingsle 1991]
- 205000 Da (PAGE, isoform with pI 4.7); Mytilus edulis [Manduzio 2003]
- 205000 Da (isozyme 1, native PAGE); Mytilus edulis [Zeinali 2015]
- 21000 Da (2 * 21000, Fe-SOD); Escherichia coli [Beyer 1991]
- 21000 Da (4 * 21000, Mn-SOD, SDS-PAGE); Thermus aquaticus, Thermus thermophilus [Sato 1977, Sato 1978]
- 21000 Da (SodB, gel filtration); Yersinia enterocolitica [Dhar 2013]
- 21000 Da (x * 21000, recombinant His-tagged enzyme, SDS-PAGE); Meretrix meretrix [Gao 2012]
- 21192 Da (4 * 21192, MALDI-TOF, 4 * 23000, SDS-PAGE); Methanobrevibacter arboriphilus [Brioukhanov 2006]
- 21251 Da (2 * 21251, mass spectrometry, 2 * 22000, SDS-PAGE); Pseudoalteromonas haloplanktis [Castellano 2006]
- 21300 Da (4 * 21300, SDS-PAGE); Homo sapiens [Matsuda 1990]
- 214000 Da (PAGE); uncultured bacterium [He 2007]
- 21500 Da (SDS-PAGE); Aspergillus fumigatus [Holdom 2000]
- 21500 Da (amino acid sequence determination); Porphyromonas gingivalis, Aspergillus fumigatus [Amano 1990a, Holdom 2000]
- 21500 Da (recombinant Cu,Zn-SOD); Aspergillus fumigatus [Holdom 2000]
- 21600 Da (2 * 21600, SDS-PAGE after denaturation in boiling SDS); Acholeplasma laidlawii [Reinards 1984]
- 21700 Da (2 * 21700, Mn-SOD, SDS-PAGE); Pseudomonas carboxydohydrogena [An 1997]
- 21700 Da (4 * 21700, SDS-PAGE); Thermoascus aurantiacus [Song 2009]
- 21700 Da (x * 21700, SDs-PAGE); Macrobrachium nipponense [Yao 2004]
- 22000 Da (2 * 21251, mass spectrometry, 2 * 22000, SDS-PAGE); Pseudoalteromonas haloplanktis [Castellano 2006]
- 22000 Da (2 * 22000, Mn-SOD, SDS-PAGE); Canis lupus familiaris [Ikeda 1995]
- 22000 Da (2 * 22000, SDS-PAGE); Klebsiella aerogenes [Kim 1991]
- 22000 Da (4 * 22000, Mn-SOD, SDS-PAGE); Rattus norvegicus, Homo sapiens [Asayama 1985, Isarankura-Na-Ayudhya 2010]
- 22000 Da (PAGE, isozyme SODII); Phytomonas sp. [Marin 2004]
- 22000 Da (x * 22000, Fe-SOD, SDS-PAGE); Megalodesulfovibrio gigas, Pseudomonas putida [Dos Santos 2000, Heim 2003]
- 22000 Da (x * 22000, SDS-PAGE); Trypanosoma brucei [Dufernez 2006]
- 22000 Da (x * 22000, amino acid sequence determination); Homo sapiens [Wagner 1989]
- 22000 Da (x * 22000, recombinant Mn-SOD, SDS-PAGE); Deinococcus radiodurans [Abreu 2008]
- 22321 Da (4 * 22321, MALDI-TOF, 4 * 24000-25000, SDS-PAGE in absence, 4 * 25000, in presence of 2-mercaptoethanol); Mizuhopecten yessoensis [Ikebuchi 2006]
- 22340 Da (4 * 22340, Mn-SOD, sequence calculation); Aspergillus niger [Dolashki 2008]
- 22400 Da (2 * 22400, calculated from sequence); Sulfolobus acidocaldarius [Kardinahl 1996]
- 22400 Da (2 * 22400, simultaneous treatment with low SDS concentrations and heat results in an almost quantitative conversion into a tetrameric form of the enzyme with a specific activity of about 2.5 times higher than the activity of the dimer, suggesting that even though the protein is stable and active in a dimeric state, its physiological form may be tetrameric); Sulfolobus acidocaldarius [Kardinahl 1996]
- 22400 Da (4 * 22400, Mn-SOD, SDS-PAGE); Rattus norvegicus [Salin 1978]
- 22400 Da (4 * 22400, SDS-PAGE); Thermomyces lanuginosus [Li 2005a]
- 22500 Da (2 * 22500, Fe-SOD, SDS-PAGE); Solanum lycopersicum [Kwiatowski 1985]
- 22532 Da (2 * 23500, SDS-PAGE, 2 * 22532, sequence calculation); Exiguobacterium sp. [Nonaka 2014]
- 22650 Da (x * 22650, sequence calculation); Bacillus sp. (in: Bacteria) [Areekit 2011]
- 22900 Da (2 * 22900, Mn-SOD); Escherichia coli [Beyer 1991]
- 22930 Da (2 * 23000, SDS-PAGE, 2 * 22930, sequence calculation); Mycobacterium sp. [Nam 2011]
- 22931 Da (x * 22931, Fe-SOD, amino acid sequence determination); Cinnamomum camphora [Chen 2002]
- 22980 Da (MALDI-TOF-MS); Nicotiana tabacum [Sheng 2004]
- 23000 Da (2 * 23000, Fe-/Mn-SOD, SDS-PAGE); Sinorhizobium meliloti [Santos 1999]
- 23000 Da (2 * 23000, SDS-PAGE); Nostoc sp. [Regelsberger 2004]
- 23000 Da (2 * 23000, SDS-PAGE, 2 * 22930, sequence calculation); Mycobacterium sp. [Nam 2011]
- 23000 Da (2 * 23000, gel filtration, isoenzyme 2 and 3); Crithidia fasciculata [Le Trant 1983]
- 23000 Da (2 * 23000, isozyme SODI, SDS-PAGE); Triticum aestivum [Lai 2008]
- 23000 Da (4 * 21192, MALDI-TOF, 4 * 23000, SDS-PAGE); Methanobrevibacter arboriphilus [Brioukhanov 2006]
- 23000 Da (4 * 23000, recombinant SodA, SDS-PAGE); Yersinia enterocolitica [Dhar 2013]
- 23000 Da (x * 23000, SDS-PAGE); Thermochaetoides thermophila [Haikarainen 2014]
- 23100 Da (2 * 23100, SDS-PAGE); Methylobacillus sp. [Seo 2007]
- 23500 Da (2 * 23500, Mn-SOD, SDS-PAGE); Gluconobacter cerinus [Tsukuda 1987]
- 23500 Da (2 * 23500, SDS-PAGE); Paracoccus denitrificans [Terech 1981]
- 23500 Da (2 * 23500, SDS-PAGE, 2 * 22532, sequence calculation); Exiguobacterium sp. [Nonaka 2014]
- 23500 Da (4 * 23500, SDS-PAGE); Thermochaetoides thermophila [Guo 2008]
- 23600 Da (2 * 23600, about, recombinant enzyme, sequence calcualtion, 2 * 25000, recombinant enzyme, SDS-PAGE); Rhodothermus sp. [Wang 2008]
- 23652 Da (2 * 23652, SOD1, sequence calculation); Crypthecodinium cohnii [Dufernez 2008]
- 23954 Da (4 * 23954, sequence calculation); Acidilobus saccharovorans [Slutskaya 2012]
- 24000 Da (2 * 24000, SDS-PAGE); Marinomonas sp. [Zheng 2006]
- 24000 Da (4 * 24000, SDS-PAGE); Pyrobaculum aerophilum [Whittaker 2000]
- 24000 Da (4 * 24000, SDS-PAGE and gel filtration); Thermus thermophilus [Liu 2011]

Enzyme: EC 1.15.1.1: superoxide dismutase.

References:
[Keele 1971] Keele, B.B.; McCord, J.M.; Fridovich, I. Further characterization of bovine superoxide dismutase and its isolation from bovine heart (1971), J. Biol. Chem., 246, 2875-2880.
[Vance 1972] Vance, P.G.; Keele, B.B.; Rajagopalan, K.V. Superoxide dismutase from Streptococcus mutans. Isolation and characterization of two forms of the enzyme (1972), J. Biol. Chem., 247, 4782-4786.
[Amano 1990a] Amano, A.; Shizukuishi, S.; Tsunemitsu, A.; Maekawa, K.; Tsunasawa, S. The primary structure of superoxide dismutase purified from anaerobically maintained Bacteroides gingivalis (1990), FEBS Lett., 272, 217-220.
[Wagner 1989] Wagner, U.G.; Werber, M.M.; Beck, Y.; Hartman, J.R.; Frolow, F.; Sussman, J.L. Characterization of crystals of genetically engineered human manganese superoxide dismutase (1989), J. Mol. Biol., 206, 787-788.
[Beyer 1991] Beyer, W.; Imlay, J.; Fridovich, I. SODs: varieties and distributions. X-ray crystallography of Mn-SODs and Fe-SODs (1991), Prog. Nucleic Acid Res. Mol. Biol., 40, 221-253.
[Kim 1991] Kim, S.W.; Lee, S.O.; Lee, T.H. Purification and characterization of superoxide dismutase from Aerobacter aerogenes (1991), Agric. Biol. Chem., 55, 101-108.
[Walker 1991] Walker, J.L.; McLellan, K.M.; Robinson, D.S. Isolation and purification of superoxide dismutase purified from brussels sprouts (Brassica oleracea L. var. bullata sub var. gemmifera) (1991), Food Chem., 41, 1-9.
[Takao 1991] Takao, M.; Yasui, A.; Oikawa, A. Unique characteristics of superoxide dismutase of a strictly anaerobic archaebacterium Methanobacterium thermoautotrophicum (1991), J. Biol. Chem., 266, 14151-14154.
[Wingsle 1991] Wingsle, G.; Gardeström, P.; Hällgren, J.E.; Karpinski, S. Isolation, purification, and subcellular localization of isozymes of superoxide dismutase from scots pine (Pinus sylvestris L.) needles (1991), Plant Physiol., 95, 21-28.
[Callahan 1991] Callahan, H.L.; Crouch, R.K.; James, E.R. Dirofilaria immitis superoxide dismutase: purification and characterization (1991), Mol. Biochem. Parasitol., 49, 245-252.
[Bueno 1992] Bueno, P.; del Rio, L.A. Purification and properties of glyoxysomal cuprozinc superoxide dismutase from watermelon cotyledons (Citrullus vulgaris Schrad) (1992), Plant Physiol., 98, 331-336.
[Reinards 1984] Reinards, R.; Altdorf, R.; Ohlenbusch, H.D. Purification and properties of a manganese-containing superoxide dismutase from Acholeplasma laidlawii (1984), Hoppe-Seyler's Z. Physiol. Chem., 365, 577-585.
[Kwiatowski 1986] Kwiatowski, J.; Kaniuga, Z. Isolation and characterization of cytosolic and chloroplast isoenzymes of Cu,Zn-superoxide dismutase from tomato leaves and their relationship to other Cu,Zn-superoxide dismutases (1986), Biochim. Biophys. Acta, 874, 99-115.
[Matsuda 1990] Matsuda, Y.; Hagashiyama, S.; Kijima, Y.; Suzuki, K.; Kawano, K.; Akiyama, M.; Kawata, S.; Tarui, S.; Deutsch, H.F.; Taniguchi, N. Human liver manganese superoxide dismutase. Purification and crystallization, subunit association and sulfhydryl reactivity (1990), Eur. J. Biochem., 194, 713-720.
[Jabusch 1980] Jabusch, J.R.; Farb, D.I.; Kerschensteiner, D.A.; Deutsch, H.F. Some sulfhydryl properties and primary structure of human erythrocyte superoxide dismutase (1980), Biochemistry, 19, 2310-2316.
[Asayama 1985] Asayama, K.; Burr, I.M. Rat superoxide dismutases. Purification, labeling, immunoassay, and tissue concentration (1985), J. Biol. Chem., 260, 2212-2217.
[Salin 1978] Salin, M.L.; Day, E.D.; Crapo, J.D. Isolation and characterization of a manganese-containing superoxide dismutase from rat liver (1978), Arch. Biochem. Biophys., 187, 223-228.
[Goscin 1972] Goscin, S.A.; Fridovich, I. The purification and properties of superoxide dismutase from Saccharomyces cerevisiae (1972), Biochim. Biophys. Acta, 289, 276-283.
[Tsukuda 1987] Tsukuda, K.; Kido, T.; Ueda, S.; Terakawa, M.; Shimasue, Y.; Soda, K. Isolation and characterization of manganese-containing superoxide dismutase from Gluconobacter cerinus (1987), Agric. Biol. Chem., 51, 3323-3329.
[Terech 1981] Terech, A.; Vignais, P.M. A manganese-containing superoxide dismutase from Paracoccus denitrificans (1981), Biochim. Biophys. Acta, 657, 411-424.
[Salin 1980] Salin, M.L.; Bridges, S.M. Isolation and characterization of an iron-containing superoxide dismutase from a eucaryote, Brassica campestris (1980), Arch. Biochem. Biophys., 201, 369-374.
[Baum 1983] Baum, J.A.; Chandlee, J.M.; Scandalios, J.G. Purification and partial characterization of a genetically-defined superoxide dismutase (SOD-1) associated with maize chloroplasts (1983), Plant Physiol., 73, 31-35.
[Baum 1981] Baum, J.A.; Scandalios, J.G. Isolation and characterization of the cytosolic and mitochondrial superoxide dismutases of maize (1981), Arch. Biochem. Biophys., 206, 249-264.
[Misra 1972] Misra, H.P.; Fridovich, I. The purification and properties of superoxide dismutase from Neurospora crassa (1972), J. Biol. Chem., 247, 3410-3414.
[Weser 1972] Weser, U.; Prinz, R.; Schallies, A.; Fretzdorff, A.; Krauss, P.; Voelter, W.; Voetsch, W. Microbial and hepatic cuprein (superoxide dismutase). Isolation and characterisation of cuprein (superoxide dismutase) from Saccharomyces cerevisiae and bovine liver (1972), Hoppe-Seyler's Z. Physiol. Chem., 353, 1821-1831.
[Sato 1977] Sato, S.; Harris, J.I. Superoxide dismutase from Thermus aquaticus. Isolation and characterisation of manganese and apo enzymes (1977), Eur. J. Biochem., 73, 373-381.
[Misra 1977] Misra, H.P.; Fridovich, I. Purification and properties of superoxide dismutase from a red alga, Porphyridium cruentum (1977), J. Biol. Chem., 252, 6421-6423.
[Kwiatowski 1985] Kwiatowski, J.; Safianowska, A.; Kaniuga, Z. Isolation and characterization of an iron-containing superoxide dismutase from tomato leaves, Lycopersicon esculentum (1985), Eur. J. Biochem., 146, 459-466.
[Beaman 1983] Beaman, B.L.; Scates, S.M.; Moring, S.E.; Deem, R.; Misra, H.P. Purification and properties of a unique superoxide dismutase from Nocardia asteroides (1983), J. Biol. Chem., 258, 91-96.
[Le Trant 1983] Le Trant, N.; Meshnick, S.R.; Kitchener, K.; Eaton, J.W.; Cerami, A. Iron-containing superoxide dismutase from Crithidia fasciculata. Purification, characterization, and similarity to Leishmanial and trypanosomal enzymes (1983), J. Biol. Chem., 258, 125-130.
[Gregory 1985] Gregory, E.M. Characterization of the O2-induced manganese-containing superoxide dismutase from Bacteroides fragilis (1985), Arch. Biochem. Biophys., 238, 83-89.
[Misra 1975] Misra, H.P.; Keele, B.B. The purification and properties of superoxide dismutase from a blue-green alga (1975), Biochim. Biophys. Acta, 379, 418-425.
[Sato 1978] Sato, S.; Nakazawa, K. Purification and properties of superoxide dismutase from Thermus thermophilus HB8 (1978), J. Biochem., 83, 1165-1171.
[Lumsden 1976] Lumsden, J.; Cammack, R.; Hall, D.O. Purification and physicochemical properties of superoxide dismutase from two photosynthetic microorganisms (1976), Biochim. Biophys. Acta, 438, 380-392.
[Yamakura 1976] Yamakura, F. Purification, crystallization and properties of iron-containing superoxide dismutase from Pseudomonas ovalis (1976), Biochim. Biophys. Acta, 422, 280-294.
[Ramanaiah 1992] Ramanaiah, M.; Venkaiah, B. Characterization of superoxide dismutase from south indian scorpion venom (1992), Biochem. Int., 26, 113-123.
[Tanaka 1996] Tanaka, K.; Takio, S.; Yamamoto, I.; Satoh, T. Purification of the cytosolic CuZn-superoxide dismutase (CuZn-SOD) of Marchantia paleacea var. diptera and its resemblance to CuZn-SOD from chloroplasts (1996), Plant Cell Physiol., 37, 523-529.
[Holdom 2000] Holdom, M.D.; Lechenne, B.; Hay, R.J.; Hamilton, A.J.; Monod, M. Production and characterization of recombinant Aspergillus fumigatus Cu,Zn superoxide dismutase and its recognition by immune human sera (2000), J. Clin. Microbiol., 38, 558-562.
[Ozturk-Urek 2001] Ozturk-Urek, R.; Tarhan, L. Purification and characterization of superoxide dismutase from chicken liver (2001), Comp. Biochem. Physiol. B, 128, 205-212.
[An 1997] An, S.S.; Kim, Y.M. Purification and characterization of a manganese-containing superoxide dismutase from a carboxydobacterium, Pseudomonas carboxydohydrogena (1997), Mol. Cells, 7, 730-737.
[Liu 2002] Liu, W.; Zhu, R.H.; Li, G.P.; Wang, D.C. cDNA cloning, high-level expression, purification, and characterization of an avian Cu,Zn superoxide dismutase from Peking duck (2002), Protein Expr. Purif., 25, 379-388.
[Ikeda 1995] Ikeda, K.; Matsumi, S.; Magara, T.; Nakagawa, S. Purification and characterization of canine manganese superoxide dismutase and its immunohistochemical localization in canine heart compared with that of copper-zinc superoxide dismutase (1995), Int. J. Biochem. Cell Biol., 27, 1257-1265.
[Holdom 1996] Holdom, M.D.; Hay, R.J.; Hamilton, A.J. The Cu,Zn superoxide dismutases of Aspergillus flavus, Aspergillus niger, Aspergillus nidulans, and Aspergillus terreus: purification and biochemical comparison with the Aspergillus fumigatus Cu,Zn superoxide dismutase (1996), Infect. Immun., 64, 3326-3332.
[Chen 2002] Chen, H.Y.; Hu, R.G.; Wang, B.Z.; Chen, W.F.; Liu, W.Y.; Schroder, W.; Frank, P.; Ulbrich, N. Structural studies of an eukaryotic cambialistic superoxide dismutase purified from the mature seeds of camphor tree (2002), Arch. Biochem. Biophys., 404, 218-226.
[Dos Santos 2000] Dos Santos, W.G.; Pacheco, I.; Liu, M.Y.; Teixeira, M.; Xavier, A.V.; LeGall, J. Purification and characterization of an iron superoxide dismutase and a catalase from the sulfate-reducing bacterium Desulfovibrio gigas (2000), J. Bacteriol., 182, 796-804.
[Santos 1999] Santos, R.; Bocquet, S.; Puppo, A.; Touati, D. Characterization of an atypical superoxide dismutase from Sinorhizobium meliloti (1999), J. Bacteriol., 181, 4509-4516.
[Carter 2000] Carter, C.; Thornburg, R.W. Tobacco nectarin I. Purification and characterization as a germin-like, manganese superoxide dismutase implicated in the defense of floral reproductive tissues (2000), J. Biol. Chem., 275, 36726-36733.
[Yao 2004] Yao, C.L.; Wang, A.L.; Wang, W.N.; Sun, R.Y. Purification and partial characterization of Mn superoxide dismutase from muscle tissue of the shrimp Macrobrachium nipponense (2004), Aquaculture, 241, 621-631.
[Manduzio 2003] Manduzio, H.; Monsinjon, T.; Rocher, B.; Leboulenger, F.; Galap, C. Characterization of an inducible isoform of the Cu/Zn superoxide dismutase in the blue mussel Mytilus edulis (2003), Aquat. Toxicol., 64, 73-83.
[Li 2005a] Li, D.C.; Gao, J.; Li, Y.L.; Lu, J. A thermostable manganese-containing superoxide dismutase from the thermophilic fungus Thermomyces lanuginosus (2005), Extremophiles, 9, 1-6.
[Regelsberger 2004] Regelsberger, G.; Laaha, U.; Dietmann, D.; Ruker, F.; Canini, A.; Grilli-Caiola, M.; Furtmuller, P.G.; Jakopitsch, C.; Peschek, G.A.; Obinger, C. The iron superoxide dismutase from the filamentous cyanobacterium Nostoc PCC 7120. Localization, overexpression, and biochemical characterization (2004), J. Biol. Chem., 279, 44384-44393.
[Kumar 2004] Kumar, S.; Dhillon, S.; Singh, D.; Singh, R. Partial purification and characterization of superoxide dismutase from tomato (Lycopersion esculentum) fruit (2004), J. Food Sci. Nutr., 9, 283-288.
[Marin 2004] Marin, C.; Rodriguez-Gonzalez, I.; Hitos, A.B.; Rosales, M.J.; Dollet, M.; Sanchez-Moreno, M. Purification and characterization of two iron superoxide dismutases of Phytomonas sp. isolated from Euphorbia characias (plant trypanosomatids) (2004), Parasitology, 129, 79-86.
[Sivaprakasam 2004] Sivaprakasam, G.; Singh, D.; Dhillon, S.; Malhotra, S.P.; Ahlawat, T.R.; Singh, R. Purification and characterization of superoxide dismutase from guava (Psidium guajava L.) (2004), Physiol. Mol. Biol. Plants, 10, 59-64.
[Sheng 2004] Sheng, L.; Zheng, X.; Tong, H.; Liu, S.; Du, J.; Liu, Q. Purification and characterization of cytosolic isoenzyme III of Cu,Zn-superoxide dismutase from tobacco leaves (2004), Plant Sci., 167, 1235-1241.
[Ahl 2004] Ahl, I.M.; Lindberg, M.J.; Tibell, L.A.E. Coexpression of yeast copper chaperone (yCCS) and CuZn-superoxide dismutases in Escherichia coli yields protein with high copper contents (2004), Protein Expr. Purif., 37, 311-319.
[He 2007] He, Y.Z.; Fan, K.Q.; Jia, C.J.; Wang, Z.J.; Pan, W.B.; Huang, L.; Yang, K.Q.; Dong, Z.Y. Characterization of a hyperthermostable Fe-superoxide dismutase from hot spring (2007), Appl. Microbiol. Biotechnol., 75, 367-376.
[Brioukhanov 2006] Brioukhanov, A.L.; Nesatyy, V.J.; Netrusov, A.I. Purification and characterization of Fe-containing superoxide dismutase from Methanobrevibacter arboriphilus strain AZ (2006), Biochemistry (Moscow), 71, 441-447.
[De Domenico 2006] De Domenico, I.; Lania, A.; Bonaccorsi di Patti, M.C.; Battistoni, A.; Musci, G.; Desideri, A. Purification and characterization of recombinant Caulobacter crescentus Cu,Zn superoxide dismutase (2006), Biochim. Biophys. Acta, 1764, 105-109.
[Castellano 2006] Castellano, I.; Di Maro, A.; Ruocco, M.R.; Chambery, A.; Parente, A.; Di Martino, M.T.; Parlato, G.; Masullo, M.; De Vendittis, E. Psychrophilic superoxide dismutase from Pseudoalteromonas haloplanktis: biochemical characterization and identification of a highly reactive cysteine residue (2006), Biochimie, 88, 1377-1389.
[Zheng 2006] Zheng, Z.; Jiang, Y.H.; Miao, J.L.; Wang, Q.F.; Zhang, B.T.; Li, G.Y. Purification and characterization of a cold-active iron superoxide dismutase from a ssychrophilic bacterium, Marinomonas sp. NJ522 (2006), Biotechnol. Lett., 28, 85-88.
[Wang 2005a] Wang, Z.; He, Z.; Li, S.; Yuan, Q. Purification and partial characterization of Cu,Zn containing superoxide dismutase from entomogenous fungal species Cordyceps militaris (2005), Enzyme Microb. Technol., 36, 862-869.
[Dufernez 2006] Dufernez, F.; Yernaux, C.; Gerbod, D.; Noel, C.; Chauvenet, M.; Wintjens, R.; Edgcomb, V.P.; Capron, M.; Opperdoes, F.R.; Viscogliosi, E. The presence of four iron-containing superoxide dismutase isozymes in trypanosomatidae: characterization, subcellular localization, and phylogenetic origin in Trypanosoma brucei (2006), Free Radic. Biol. Med., 40, 210-225.
[Ikebuchi 2006] Ikebuchi, M.; Takeuchi, K.; Yamane, T.; Ogikubo, O.; Maeda, T.; Kimura, H.; Ohkubo, I. Primary structure and properties of Mn-superoxide dismutase from scallop adductor muscle (2006), Int. J. Biochem. Cell Biol., 38, 521-532.
[Wang 2005b] Wang, Z.; He, Z.; Shen, Q.; Gu, Y.; Li, S.; Yuan, Q. Purification and partial characterization of recombinant Cu, Zn containing superoxide dismutase of Cordyceps militaris in E.coli (2005), J. Chromatogr. B, 826, 114-121.
[Gucciardo 2007] Gucciardo, S.; Wisniewski, J.P.; Brewin, N.J.; Bornemann, S. A germin-like protein with superoxide dismutase activity in pea nodules with high protein sequence identity to a putative rhicadhesin receptor (2007), J. Exp. Bot., 58, 1161-1171.
[Li 2005b] Li, A.H.; Kong, Y.; Cho, S.H.; Lee, H.W.; Na, B.K.; Pak, J.K.; Kim, T.S. Molecular cloning and characterization of the copper/zinc and manganese superoxide dismutase genes from the human parasite Clonorchis sinensis (2005), Parasitology, 130, 687-697.
[Heim 2003] Heim, S.; Ferrer, M.; Heuer, H.; Regenhardt, D.; Nimtz, M.; Timmis, K.N. Proteome reference map of Pseudomonas putida strain KT2440 for genome expression profiling: distinct responses of KT2440 and Pseudomonas aeruginosa strain PAO1 to iron deprivation and a new form of superoxide dismutase (2003), Environ. Microbiol., 5, 1257-1269.
[Yamamoto 2007] Yamamoto, K.; Kimura, M.; Aso, Y.; Banno, Y.; Koga, K. Characterization of superoxide dismutase from the fall webworm, Hyphantria cunea: comparison of its properties to superoxide dismutase from the silkworm Bombyx mori (2007), Appl. Entomol. Zool., 42, 465-472.
[Raimondi 2008] Raimondi, S.; Uccelletti, D.; Matteuzzi, D.; Pagnoni, U.M.; Rossi, M.; Palleschi, C. Characterization of the superoxide dismutase SOD1 gene of Kluyveromyces marxianus L3 and improved production of SOD activity (2008), Appl. Microbiol. Biotechnol., 77, 1269-1277.
[Krumova 2008] Krumova, E.; Dolashki, A.; Pashova, S.; Dolashka-Angelova, P.; Stevanovic, S.; Hristova, R.; Stefanova, L.; Voelter, W.; Angelova, M. Unusual location and characterization of Cu/Zn-containing superoxide dismutase from filamentous fungus Humicola lutea (2008), Arch. Microbiol., 189, 121-130.
[Abreu 2008] Abreu, I.A.; Hearn, A.; An, H.; Nick, H.S.; Silverman, D.N.; Cabelli, D.E. The kinetic mechanism of manganese-containing superoxide dismutase from Deinococcus radiodurans: a specialized enzyme for the elimination of high superoxide concentrations (2008), Biochemistry, 47, 2350-2356.
[Shijin 2007] Shijin, E.; Guo, F.; Liu, S.; Chen, J.; Wang, Y.; Li, D. Purification, characterization, and molecular cloning of a thermostable superoxide dismutase from Thermoascus aurantiacus (2007), Biosci. Biotechnol. Biochem., 71, 1090-1093.
[Smyth 2007] Smyth, R.; Munday, M.R.; York, M.J.; Clarke, C.J.; Dare, T.; Turton, J.A. Comprehensive characterization of serum clinical chemistry parameters and the identification of urinary superoxide dismutase in a carbon tetrachloride-induced model of hepatic fibrosis in the female Hanover Wistar rat (2007), Int. J. Exp. Pathol., 88, 361-376.
[Lai 2008] Lai, L.S.; Chang, P.C.; Chang, C.T. Isolation and characterization of superoxide dismutase from wheat seedlings (2008), J. Agric. Food Chem., 56, 8121-8129.
[Rodriguez-Serrano 2007] Rodriguez-Serrano, M.; Romero-Puertas, M.C.; Pastori, G.M.; Corpas, F.J.; Sandalio, L.M.; del Rio, L.A.; Palma, J.M. Peroxisomal membrane manganese superoxide dismutase: characterization of the isozyme from watermelon (Citrullus lanatus Schrad.) cotyledons (2007), J. Exp. Bot., 58, 2417-2427.
[Wang 2008] Wang, X.; Yang, H.; Ruan, L.; Liu, X.; Li, F.; Xu, X. Cloning and characterization of a thermostable superoxide dismutase from the thermophilic bacterium Rhodothermus sp. XMH10 (2008), J. Ind. Microbiol. Biotechnol., 35, 133-139.
[Lima 2007] Lima, O.C.; Larcher, G.; Vandeputte, P.; Lebouil, A.; Chabasse, D.; Simoneau, P.; Bouchara, J.P. Molecular cloning and biochemical characterization of a Cu,Zn-superoxide dismutase from Scedosporium apiospermum (2007), Microbes Infect., 9, 558-565.
[Zhang 2008] Zhang, K.; Wang, G.; Zou, Z.; Jia, X.; Wang, S.; Lin, P.; Chen, Y.; Zhang, Z.; Wang, Y. Cloning, characterization and TBT exposure response of CuZn superoxide dismutase from Haliotis diversicolor supertexta (2008), Mol. Biol. Rep., 36, 583-594.
[Seo 2007] Seo, S.N.; Lee, J.H.; Kim, Y.M. Characterization of an iron- and manganese-containing superoxide dismutase from Methylobacillus sp. strain SK1 DSM 8269 (2007), Mol. Cells, 23, 370-378.
[Dufernez 2008] Dufernez, F.; Derelle, E.; Noel, C.; Sanciu, G.; Mantini, C.; Dive, D.; Soyer-Gobillard, M.O.; Capron, M.; Pierce, R.J.; Wintjens, R.; Guillebault, D.; Viscogliosi, E. Molecular characterization of iron-containing superoxide dismutases in the heterotrophic dinoflagellate Crypthecodinium cohnii (2008), Protist, 159, 223-238.
[Dolashki 2008] Dolashki, A.; Abrashev, R.; Stevanovic, S.; Stefanova, L.; Ali, S.A.; Velkova, L.; Hristova, R.; Angelova, M.; Voelter, W.; Devreese, B.; Van Beeumen, J.; Dolashka-Angelova, P. Biochemical properties of Cu/Zn-superoxide dismutase from fungal strain Aspergillus niger 26 (2008), Spectrochim. Acta A. Mol. Biomol. Spectrosc., 71, 975-983.
[Sanchez-Venegas 2009] Sanchez-Venegas, J.R.; Dinamarca, J.; Moraga, A.G.; Gidekel, M. Molecular characterization of a cDNA encoding Cu/Zn superoxide dismutase from Deschampsia antarctica and its expression regulated by cold and UV stresses (2009), BMC Res. Notes, 2, 198.
[Song 2009] Song, N.N.; Zheng, Y.; E, S.J.; Li, D.C. Cloning, expression, and characterization of thermostable manganese superoxide dismutase from Thermoascus aurantiacus var. levisporus (2009), J. Microbiol., 47, 123-130.
[Mateo 2008] Mateo, H.; Marin, C.; Perez-Cordon, G.; Sanchez-Moreno, M. Purification and biochemical characterization of four iron superoxide dismutases in Trypanosoma cruzi (2008), Mem. Inst. Oswaldo Cruz, 103, 271-276.
[Guo 2008] Guo, F.X.; Shi-Jin, E.; Liu, S.A.; Chen, J.; Li, D.C. Purification and characterization of a thermostable MnSOD from the thermophilic fungus Chaetomium thermophilum (2008), Mycologia, 100, 375-380.
[Kochhar 2008] Kochhar, S.; Kochhar, V.K. Identification and characterization of a super-stable Cu-Zn SOD from leaves of turmeric (Curcuma longa L.) (2008), Planta, 228, 307-318.
[Wakadkar 2010] Wakadkar, S.; Zhang, L.Q.; Li, D.C.; Haikarainen, T.; Dhavala, P.; Papageorgiou, A.C. Expression, purification and crystallization of Chaetomium thermophilum Cu,Zn superoxide dismutase (2010), Acta Crystallogr. Sect. F, 66, 1089-1092.
[Wawrzykowski 2011] Wawrzykowski, J.; Kankofer, M. Changes in activity during storage and characteristics of superoxide dismutase from hen eggs (Gallus gallus domesticus) (2011), Eur. Food Res. Technol., 232, 479-484.
[Liu 2011] Liu, J.; Yin, M.; Zhu, H.; Lu, J.; Cui, Z. Purification and characterization of a hyperthermostable Mn-superoxide dismutase from Thermus thermophilus HB27 (2011), Extremophiles, 15, 221-226.
[Isarankura-Na-Ayudhya 2010] Isarankura-Na-Ayudhya, C.; Yainoy, S.; Tantimongcolwat, T.; Buelow, L.; Prachayasittikul, V. Engineering of a novel chimera of superoxide dismutase and Vitreoscilla hemoglobin for rapid detoxification of reactive oxygen species (2010), J. Biosci. Bioeng., 110, 633-637.
[Li 2010b] Li, A.H.; Na, B.K.; Ahn, S.K.; Cho, S.H.; Pak, J.H.; Park, Y.K.; Kim, T.S. Functional expression and characterization of a cytosolic copper/zinc-superoxide dismutase of Spirometra erinacei (2010), Parasitol. Res., 106, 627-635.
[Kardinahl 1996] Kardinahl, S.; Schmidt, C.L.; Petersen, A.; Schaefer, G. Isolation, characterization and crystallization of an iron-superoxide dismutase from the crenarchaeon Sulfolobus acidocaldarius (1996), FEMS Microbiol. Lett., 138, 65-70.
[Whittaker 2000] Whittaker, M.M.; Whittaker, J.W. Recombinant superoxide dismutase from a hyperthermophilic archaeon, Pyrobaculum aerophilium (2000), J. Biol. Inorg. Chem., 5, 402-408.
[Slutskaya 2012] Slutskaya, E.S.; Bezsudnova, E.Y.; Mardanov, A.V.; Safenkova, I.V.; Kleimenov, S.Y.; Chebotareva, N.A.; Gumerov, V.M.; Ravin, N.V.; Skryabin, K.G.; Popov, V.O. Iron-dependent superoxide dismutase from novel thermoacidophilic crenarchaeon Acidilobus saccharovorans: from gene to active enzyme (2012), Biochemistry (Moscow), 77, 1368-1376.
[Haikarainen 2014] Haikarainen, T.; Frioux, C.; Zhnag, L.Q.; Li, D.C.; Papageorgiou, A.C. Crystal structure and biochemical characterization of a manganese superoxide dismutase from Chaetomium thermophilum (2014), Biochim. Biophys. Acta, 1844, 422-429.
[Madanala 2011] Madanala, R.; Gupta, V.; Deeba, F.; Upadhyay, S.K.; Pandey, V.; Singh, P.K.; Tuli, R. A highly stable Cu/Zn superoxide dismutase from Withania somnifera plant: gene cloning, expression and characterization of the recombinant protein (2011), Biotechnol. Lett., 33, 2057-2063.
[Nonaka 2014] Nonaka, K.; Yoon, K.S.; Ogo, S. Biochemical characterization of psychrophilic Mn-superoxide dismutase from newly isolated Exiguobacterium sp. OS-77 (2014), Extremophiles, 18, 363-373.
[Areekit 2011] Areekit, S.; Kanjanavas, P.; Khawsak, P.; Pakpitchareon, A.; Potivejkul, K.; Chansiri, G.; Chansiri, K. Cloning, expression, and characterization of thermotolerant manganese superoxide dismutase from Bacillus sp. MHS47 (2011), Int. J. Mol. Sci., 12, 844-856.
[Nam 2011] Nam, J.S.; Yoon, J.H.; Lee, H.I.; Kim, S.W.; Ro, Y.T. Molecular cloning, purification, and characterization of a superoxide dismutase from a fast-growing Mycobacterium sp. strain JC1 DSM 3803 (2011), J. Microbiol., 49, 399-406.
[Gao 2012] Gao, X.; He, C.; Liu, H.; Li, H.; Zhu, D.; Cai, S.; Xia, Y.; Wang, Y.; Yu, Z. Intracellular Cu/Zn superoxide dismutase (Cu/Zn-SOD) from hard clam Meretrix meretrix: its cDNA cloning, mRNA expression and enzyme activity (2012), Mol. Biol. Rep., 39, 10713-10722.
[Dhar 2013] Dhar, M.S.; Gupta, V.; Virdi, J.S. Detection, distribution and characterization of novel superoxide dismutases from Yersinia enterocolitica Biovar 1A (2013), PLoS ONE, 8, e63919.
[Niyomploy 2013] Niyomploy, P.; Boonsombat, R.; Karnchanatat, A.; Sangvanich, P. A superoxide dismutase purified from the roots from Stemona tuberosa (2013), Prep. Biochem. Biotechnol., 12, 663-679.
[Zhu 2013] Zhu, Y.; Wang, G.; Ni, H.; Xiao, A.; Cai, H. Cloning and characterization of a new manganese superoxide dismutase from deep-sea thermophile Geobacillus sp. EPT3 (2013), World J. Microbiol. Biotechnol., 30, 1347-1357.
[Chao 2013] Chao, O.Y.; Gao, S.; Cai, F.; Chung, T.W.; Wang, S.H.; Chen, F. Cloning, expression, and purification of a Cu/Zn superoxide dismutase from Jatropha curcas (2013), Z. Naturforsch. C, 68, 60-69.
[Pinto 2015] Pinto, A.F.; Romao, C.V.; Pinto, L.C.; Huber, H.; Saraiva, L.M.; Todorovic, S.; Cabelli, D.; Teixeira, M. Superoxide reduction by a superoxide reductase lacking the highly conserved lysine residue (2015), J. Biol. Inorg. Chem., 20, 155-164.
[Zeinali 2015] Zeinali, F.; Homaei, A.; Kamrani, E. Sources of marine superoxide dismutases characteristics and applications (2015), Int. J. Biol. Macromol., 79, 627-637 .
[Zhu 2014] Zhu, Y.; Wang, G.; Ni, H.; Xiao, A.; Cai, H. Cloning and characterization of a new manganese superoxide dismutase from deep-sea thermophile Geobacillus sp. EPT3 (2014), World J. Microbiol. Biotechnol., 30, 1347-1357 .